Possible Homo sapiens genes, matched automatically to the figure's text: LRP1, PDGFRB, DDR1, PLG

Caption: PAI-1 alters TME and regulates tumor cell migration and invasion. PAI-1 modulates pericellular proteolysis by titrating the activity of uPA-dependent plasmin generation and subsequent upregulation of matrix metalloproteinases (MMPs), leading to extensive ECM remodeling. In parallel, the binding of pericellular PAI-1 directly to the endocytic receptor, LRP1, results in activation of the Jak/Stat1 signaling pathway and de novo synthesis of PAI-1. Consequentially, this elevated stromal PAI-1 increasingly binds to tertiary cell surface uPA/uPAR/integrin complexes, leading to inactivation of those integrins and their detachment from the ECM, resulting in local cell detachment. Upon recruitment of LRP1, endocytic clearance of these inactive complexes leads to lysosomal degradation of the uPA/PAI-1, subcellular redistribution and recycling of the receptors to the leading edge of the tumor cells, promoting locally reattachment (integrins), transient pericellular proteolysis (uPAR) and further cycles of PAI-1-driven receptor internalization and recycling (LRP) in support of increased cell motility and invasion. PLG = plasminogen; MMP = matrix metalloproteinase. (Created with BioRender.com)
Paper: SERPINE1: Role in Cholangiocarcinoma Progression and a Therapeutic Target in the Desmoplastic Microenvironment. Ralf-Peter Czekay, et al. Cells. 2024 May;13(10). PMC11119900, F3
Pathway figure: PAI-1 alters TME and regulates tumor cell migration and invasion
